rhto: Galactose metabolism
Organism: Rhodotorula toruloides
14 reactions and 12 genes.

reaction | equation | compartment | EC | gene rule | PMID
r_0198: alpha-glucosidase | H2O + maltose → 2 D-glucose | cytoplasm | 3.2.1.10, 3.2.1.20 | RHTO_00229 | -
r_0534: hexokinase (D-glucose:ATP) | ATP + D-glucose → ADP + D-glucose 6-phosphate + H+ | cytoplasm | 2.7.1.1, 2.7.1.2 | RHTO_06072 or RHTO_06870 | -
r_0888: phosphoglucomutase | D-glucose 6-phosphate ⇌ D-glucose 1-phosphate | cytoplasm | 5.4.2.2 | RHTO_07820 | -
r_1071: UDPglucose--hexose-1-phosphate uridylyltransferase | alpha-D-galactose 1-phosphate + UDP-D-glucose ⇌ D-glucose 1-phosphate + UDP-D-galactose | cytoplasm | 2.7.7.12 | RHTO_06405 | -
r_1084: UTP-glucose-1-phosphate uridylyltransferase | D-glucose 1-phosphate + H+ + UTP ⇌ diphosphate + UDP-D-glucose | cytoplasm | 2.7.7.9 | RHTO_06551 | -
r_1070: UDPglucose 4-epimerase | UDP-D-glucose ⇌ UDP-D-galactose | cytoplasm | 5.1.3.2, 5.1.3.3 | RHTO_00391 or RHTO_03041 | -
r_0458: galactokinase | ATP + D-galactose → ADP + alpha-D-galactose 1-phosphate + H+ | cytoplasm | 2.7.1.6 | RHTO_05737 | -
r_0459: galactose-1-phosphate uridylyltransferase | alpha-D-galactose 1-phosphate + H+ + UTP → diphosphate + UDP-D-galactose | cytoplasm | 2.7.7.12 | RHTO_06405 | -
r_0533: hexokinase (D-fructose:ATP) | ATP + D-fructose → ADP + D-fructose 6-phosphate + H+ | cytoplasm | 2.7.1.1 | RHTO_06072 or RHTO_06870 | -
r_0886: phosphofructokinase | ATP + D-fructose 6-phosphate → ADP + D-fructose 1,6-bisphosphate + H+ | cytoplasm | 2.7.1.11 | RHTO_00494 | -
r_0535: hexokinase (D-mannose:ATP) | ATP + D-mannose → ADP + D-mannose 6-phosphate + H+ | cytoplasm | 2.7.1.1 | RHTO_06072 or RHTO_06870 | -
r_0887: phosphofructokinase (s7p) | ATP + sedoheptulose 7-phosphate → ADP + H+ + sedoheptulose 1,7-bisphosphate | cytoplasm | 2.7.1.11 | RHTO_00494 | -
r_0907: phosphopentomutase | alpha-D-ribose 1-phosphate(2-) ⇌ ribose-5-phosphate | cytoplasm | 5.4.2.2, 5.4.2.7 | RHTO_01766 or RHTO_07820 | -
r_1024: sucrose hydrolyzing enxyme | H2O + sucrose → D-fructose + D-glucose | extracellular | 3.2.1.26 | RHTO_05421 | -

Genes: RHTO_00229, RHTO_05737, RHTO_06405, RHTO_06072, RHTO_06870, RHTO_00494, RHTO_07820, RHTO_01766, RHTO_05421, RHTO_00391, RHTO_03041, RHTO_06551